gamma-sitosterol
Rattus norvegicus, Comparative Toxicogenomics Database, MeSH C025473

Interactions in context:
- gamma-sitosterol inhibits the reaction [[Dietary Fats co-treated with Sucrose] results in increased expression of ALPL protein] (PMID 30461321)
- [gamma-sitosterol co-treated with Dietary Fats co-treated with Sucrose] results in increased expression of BAX mRNA (PMID 39986364)
- [gamma-sitosterol co-treated with Dietary Fats co-treated with Sucrose] results in increased expression of BAX protein (PMID 39986364)
- [gamma-sitosterol co-treated with Dietary Fats co-treated with Sucrose] results in decreased expression of BCL2 mRNA (PMID 39986364)
- gamma-sitosterol inhibits the reaction [[Dietary Fats co-treated with Sucrose] results in decreased activity of CAT protein] (PMID 30461321, 39986364)
- gamma-sitosterol inhibits the reaction [[Sucrose co-treated with Dietary Fats] results in increased expression of GOT1 protein] (PMID 30461321)
- gamma-sitosterol inhibits the reaction [[Dietary Fats co-treated with Sucrose] results in increased expression of GPT protein] (PMID 30461321)
- gamma-sitosterol inhibits the reaction [[Dietary Fats co-treated with Sucrose] results in decreased activity of GPX1 protein] (PMID 30461321)
- gamma-sitosterol inhibits the reaction [[Dietary Fats co-treated with Sucrose] results in decreased activity of GSR protein] (PMID 30461321)
- gamma-sitosterol inhibits the reaction [[Dietary Fats co-treated with Sucrose] results in decreased expression of HMOX1 mRNA] (PMID 39986364)
- gamma-sitosterol inhibits the reaction [[Dietary Fats co-treated with Sucrose] results in decreased expression of IGF1R protein] (PMID 30461321)
- gamma-sitosterol inhibits the reaction [[Dietary Fats co-treated with Sucrose] results in increased expression of IL1B protein] (PMID 39986364)
- gamma-sitosterol inhibits the reaction [[Dietary Fats co-treated with Sucrose] results in increased expression of IL6 protein] (PMID 39986364)
- gamma-sitosterol inhibits the reaction [[Dietary Fats co-treated with Sucrose] results in increased expression of INS1 protein] (PMID 39986364)
- [gamma-sitosterol co-treated with Dietary Fats co-treated with Sucrose] results in decreased expression of NFE2L2 mRNA (PMID 39986364)
- gamma-sitosterol inhibits the reaction [[Dietary Fats co-treated with Sucrose] results in decreased expression of NFE2L2 protein] (PMID 39986364)
- gamma-sitosterol inhibits the reaction [[Dietary Fats co-treated with Sucrose] results in increased expression of NOS2 mRNA] (PMID 39986364)
- [gamma-sitosterol co-treated with Dietary Fats co-treated with Sucrose] results in decreased expression of NQO1 mRNA (PMID 39986364)
- gamma-sitosterol inhibits the reaction [[Dietary Fats co-treated with Sucrose] results in increased expression of SERPINE1 mRNA] (PMID 39986364)
- [gamma-sitosterol co-treated with Dietary Fats co-treated with Sucrose] results in decreased expression of SIRT1 protein (PMID 39986364)
- gamma-sitosterol inhibits the reaction [[Dietary Fats co-treated with Sucrose] results in decreased expression of SIRT1 mRNA] (PMID 39986364)
- gamma-sitosterol inhibits the reaction [[Dietary Fats co-treated with Sucrose] results in decreased expression of SLC2A4 protein] (PMID 30461321)
- gamma-sitosterol inhibits the reaction [[Dietary Fats co-treated with Sucrose] results in decreased activity of SOD1 protein] (PMID 30461321)
- gamma-sitosterol inhibits the reaction [[Dietary Fats co-treated with Sucrose] results in increased expression of TGFB1 mRNA] (PMID 39986364)
- gamma-sitosterol inhibits the reaction [[Dietary Fats co-treated with Sucrose] results in increased expression of TGFB1 protein] (PMID 39986364)
- gamma-sitosterol inhibits the reaction [[Dietary Fats co-treated with Sucrose] results in increased expression of TNF protein] (PMID 39986364)
- [gamma-sitosterol co-treated with Dietary Fats co-treated with Sucrose] results in increased expression of VCAM1 mRNA (PMID 39986364)

Effects on cell and tissue processes:
- gamma-sitosterol inhibits the reaction [[Dietary Fats co-treated with Sucrose] results in decreased catalase activity], in Kidney (PMID 39986364)
- gamma-sitosterol inhibits the reaction [[[Dietary Fats co-treated with Sucrose] results in decreased catalase activity] which results in decreased activity of CAT protein], in Kidney (PMID 39986364)
- gamma-sitosterol inhibits the reaction [[Dietary Fats co-treated with Sucrose] affects cholesterol biosynthetic process], in Serum (PMID 30461321)
- gamma-sitosterol inhibits the reaction [[[Dietary Fats co-treated with Sucrose] affects cholesterol metabolic process] which results in increased abundance of Cholesterol], in Serum (PMID 39986364)
- gamma-sitosterol inhibits the reaction [[[Dietary Fats co-treated with Sucrose] results in increased detection of oxidative stress] which results in increased abundance of Lipid Peroxides], in Kidney (PMID 39986364)
- gamma-sitosterol inhibits the reaction [[[Dietary Fats co-treated with Sucrose] results in increased detection of oxidative stress] which results in increased abundance of Malondialdehyde], in Kidney (PMID 39986364)
- gamma-sitosterol inhibits the reaction [[[Dietary Fats co-treated with Sucrose] results in increased detection of oxidative stress] which results in increased abundance of Thiobarbituric Acid Reactive Substances], in Kidney (PMID 39986364)
- gamma-sitosterol inhibits the reaction [[[Dietary Fats co-treated with Sucrose] affects fatty acid metabolic process] which results in increased abundance of Fatty Acids, Nonesterified], in Serum (PMID 39986364)
- gamma-sitosterol inhibits the reaction [[Dietary Fats co-treated with Sucrose] results in decreased glutathione peroxidase activity], in Kidney (PMID 39986364)
- gamma-sitosterol inhibits the reaction [[Dietary Fats co-treated with Sucrose] results in decreased glutathione transferase activity], in Kidney (PMID 39986364)
- gamma-sitosterol inhibits the reaction [Dietary Fats results in increased membrane lipid catabolic process], in Serum (PMID 30461321)
- [Saccharin affects metabolic process] which results in decreased abundance of gamma-sitosterol, in Plasma (PMID 35588986)
- gamma-sitosterol inhibits the reaction [[Dietary Fats co-treated with Sucrose] results in increased negative regulation of testosterone secretion], in Serum (PMID 30461321)
- gamma-sitosterol inhibits the reaction [[[Dietary Fats co-treated with Sucrose] affects nitric oxide metabolic process] which results in decreased abundance of Nitric Oxide], in Serum (PMID 39986364)
- gamma-sitosterol inhibits the reaction [[[Dietary Fats co-treated with Sucrose] affects nitric oxide metabolic process] which results in decreased abundance of Nitric Oxide], in Tissues (PMID 39986364)
- gamma-sitosterol inhibits the reaction [[[Dietary Fats co-treated with Sucrose] affects phospholipid metabolic process] which results in increased abundance of Phospholipids], in Serum (PMID 39986364)
- gamma-sitosterol inhibits the reaction [[Dietary Fats co-treated with Sucrose] results in increased positive regulation of fatty acid biosynthetic process], in Serum (PMID 30461321)
- gamma-sitosterol inhibits the reaction [[Dietary Fats co-treated with Sucrose] results in increased positive regulation of hydrogen peroxide biosynthetic process], in Adipose Tissue (PMID 30461321)
- gamma-sitosterol inhibits the reaction [[Dietary Fats co-treated with Sucrose] results in increased positive regulation of insulin secretion], in Serum (PMID 30461321)
- gamma-sitosterol inhibits the reaction [[Dietary Fats co-treated with Sucrose] results in increased positive regulation of triglyceride biosynthetic process], in Serum (PMID 30461321)
- gamma-sitosterol inhibits the reaction [[Dietary Fats co-treated with Sucrose] results in increased response to oxidative stress], in Adipose Tissue (PMID 30461321)
- [Genistein affects steroid metabolic process] which results in decreased abundance of gamma-sitosterol, in Plasma (PMID 39954026)
- gamma-sitosterol inhibits the reaction [[Dietary Fats co-treated with Sucrose] results in decreased superoxide dismutase activity], in Kidney (PMID 39986364)
- gamma-sitosterol inhibits the reaction [[[Dietary Fats co-treated with Sucrose] affects triglyceride metabolic process] which results in increased abundance of Triglycerides], in Serum (PMID 39986364)
